Relations of Homo sapiens ELF2 in PhosphoSitePlus, through Pathway Commons

ELF2 has its phosphorylation controlled by STK24 [PMID 19276368, 21712546, 21983960, 23186163, 23312004, 23749302 and 3 more].